C1b-C1x:O2b+*-*+C1y:C2b-C2x; C1b-C2x:*-*:C1b+C2b-C2x+C1y; C1b-C2x:*-*:C1b+C2c-C2x+C2y; C2b-C1y:*-C1x:C1b+C2c-C2x+C1c; C2c-C1c:*-*:C1a+C1b+C2b-C1a+C1b+C1y
KEGG reaction class RC03106 (atom-type changes at the reaction centre, the different atoms and the matched atoms)

[Substrate-product pairs]
  2-cis,6-cis-Farnesyl diphosphate / 7-Epizingiberene

[Reactions]
  2-cis,6-cis-Farnesyl diphosphate <=> 7-Epizingiberene + Diphosphate (R10284)
